uridine 5''-diphospho- (cpd15577) in ModelSEED biochemistry

formula C14H22N3O15P2, charge -1, mass 534.0

BiGG udpLa4n

Formed in:
- L-Glutamate + UDP-4-keto-pyranose <=> 2-Oxoglutarate + uridine 5''-diphospho- (rxn09354)
Consumed in:
- Undecaprenylphosphate + uridine 5''-diphospho- <=> UDP + undecaprenyl phosphate-4-amino-4-formyl-L-arabinose (rxn09364)
- 10-Formyltetrahydrofolate + uridine 5''-diphospho- <=> Tetrahydrofolate + uridine 5''-diphospho-one (rxn10381)